MNXR172607: reaction in the MetaNetX namespace

Reaction: N-Benzoyltyramine (MNXM128400) + H(+) (MNXM1) + CoA (MNXM727276) = benzoyl-CoA (MNXM1363941) + tyramine (MNXM603)
Mass and charge balanced.
Compounds:
- N-Benzoyltyramine (MNXM128400; sabiorkM:30653), C15H15NO2, charge 0, SMILES OC1=CC=C(CCN=C(O)C2=CC=CC=C2)C=C1
- H(+) (MNXM1; mnx:PROTON), H, charge 1, SMILES [H+]
- CoA (MNXM727276; chebi:57287), C21H32N7O16P3S, charge -4, SMILES CC(C)(COP(=O)([O-])OP(=O)([O-])OC[C@H]1O[C@@H](N2C=NC3=C2N=CN=C3N)[C@H](O)[C@@H]1OP(=O)([O-])[O-])[C@@H](O)C(=O)NCCC(=O)NCCS
- benzoyl-CoA (MNXM1363941; chebi:57369), C28H36N7O17P3S, charge -4, SMILES CC(C)(COP(=O)([O-])OP(=O)([O-])OC[C@H]1O[C@@H](N2C=NC3=C2N=CN=C3N)[C@H](O)[C@@H]1OP(=O)([O-])[O-])[C@@H](O)C(=O)NCCC(=O)NCCSC(=O)C1=CC=CC=C1
- tyramine (MNXM603; chebi:327995), C8H12NO, charge 1, SMILES [NH3+]CCC1=CC=C(O)C=C1
EC numbers: 2.3.1

The same reaction in each source database:
- SABIO-RK 14783: Benzoyl-CoA + Tyramine = Coenzyme A + N-Benzoyltyramine
